Pathway: tricarboxylic acid cycle
Organism: Escherichia coli (strain UTI89 / UPEC)

Class: Carbohydrate metabolism

Sub-pathway: oxaloacetate from (S)-malate (quinone route)
Step 1 of 1: Probable malate:quinone oxidoreductase, gene mqo (UTI89_C2490), UniProt Q1R9K7, EC 1.1.5.4
  (S)-malate + a quinone = a quinol + oxaloacetate [RHEA:46012]
  Cofactors: FAD
  Evidence for the pathway: by sequence model
